1-Hexadecanoyl-2-(9Z-octadecenoyl)-sn-glycerol (cpd09678) in ModelSEED biochemistry

formula C37H70O5, charge 0, mass 594.0; SMILES CCCCCCCC/C=C\CCCCCCCC(=O)O[C@@H](CO)COC(=O)CCCCCCCCCCCCCCC; InChIKey YEJYLHKQOBOSCP-OZKTZCCCSA-N

Synonyms: (2S)-1-(hexadecanoyloxy)-3-hydroxypropan-2-yl (9Z)-octadec-9-enoate; DG (16:0/18:1(n-9)/0:0); DG(16:0/18:1(9Z)/0:0); DG(16:0/18:1/0:0)

KEGG C13861; ChEBI 75466

Formed in:
- Palmitoyl-CoA + 2-mono-C18:1 <=> CoA + 1-Hexadecanoyl-2-(9Z-octadecenoyl)-sn-glycerol (rxn50753)
- H2O + 1-hexadecanoyl-2-(9Z)-octadecenoyl-3-octadecanoyl-sn-glycerol => H+ + ocdca + 1-Hexadecanoyl-2-(9Z-octadecenoyl)-sn-glycerol (rxn51320)
- H2O + 1-hexadecanoyl-2-(9Z-octadecenoyl)-sn-glycero-3-phosphate => Phosphate + 1-Hexadecanoyl-2-(9Z-octadecenoyl)-sn-glycerol (rxn51353)
- 1-Hexadecanoyl-2-(9Z-octadecenoyl)-sn-glycero-3-phosphoethanolamine + an N-acylsphing-4-enine <=> Ceramide phosphoethanolamine + 1-Hexadecanoyl-2-(9Z-octadecenoyl)-sn-glycerol (rxn51391)
Consumed in:
- Palmitoyl-CoA + 1-Hexadecanoyl-2-(9Z-octadecenoyl)-sn-glycerol <=> CoA + 1,3-dihexadecanoyl-2-(9Z-octadecenoyl)glycerol (rxn50790)
- ATP + 1-Hexadecanoyl-2-(9Z-octadecenoyl)-sn-glycerol <=> ADP + H+ + 1-hexadecanoyl-2-(9Z-octadecenoyl)-sn-glycero-3-phosphate (rxn51727)
- CDPcholine + 1-Hexadecanoyl-2-(9Z-octadecenoyl)-sn-glycerol <=> CMP + H+ + 1-Hexadecanoyl-2-(9Z-octadecenoyl)-sn-glycero-3-phosphocholine (rxn53665)
- CDPethanolamine + 1-Hexadecanoyl-2-(9Z-octadecenoyl)-sn-glycerol <=> CMP + H+ + 1-Hexadecanoyl-2-(9Z-octadecenoyl)-sn-glycero-3-phosphoethanolamine (rxn53667)